Lack of Trehalose Accelerates H2O2-Induced Candida albicans Apoptosis through Regulating Ca2+ Signaling Pathway and Caspase Activity
Lack of Trehalose Accelerates H2O2-Induced Candida albicans Apoptosis through Regulating Ca2+ Signaling Pathway and Caspase Activity. Hui Lu, et al. PLoS One. 2011;6(1):e15808. PMC3016397, F5

When C. albicans is exposed to H2O2, the intracellular Ca2+ is increased and its downstream calcineurin/Crz1p pathway is activated. The calcineurin inhibitor cyclosporin A can block this pathway. Crz1p might up-regulate the expression of CaMCA1 through binding to the CDRE (calcineurin-dependent responsive element) in the promoter of CaMCA1. The increased expression of CaMCA1 results in the increased caspase activity and thus apoptosis occurs. tps1△ mutation results in the lack of trehalose accumulation thus accelerates C. albicans apoptosis.

Candidate Homo sapiens genes, from OCR of the figure and alias matching: CASP10, PPP3R1, CASP5, CASP12, CASP3, CASP6, TPSAB1, ATP6AP1, PPP3CC, CASP9, CASP8, CASP1, CASP2, PPP3CA, PPP3CB, CASP7, PPP3R2, CASP14, CASP4
